The de novo pathway for thymidine biosynthesis
Abrogation of the CLK-2 checkpoint leads to tolerance to base-excision repair intermediates. Marlene Dengg, et al. EMBO Rep. 2006 Oct;7(10):1046-1051. PMC1618380, F1

The de novo pathway for thymidine biosynthesis. A simplified scheme is shown. Use of dUTP for DNA synthesis in place of dTTP can be promoted by depletion of dUTPase.
